MNXR107480: feruloyl-CoA:tyramine N-(hydroxycinnamoyl)transferase

Reaction: (E)-feruloyl-CoA + tyramine = H(+) + N-[(E)-feruloyl]tyramine + CoA
Mass and charge balanced.
Compounds:
- (E)-feruloyl-CoA (MNXM1369395; chebi:87305), C31H40N7O19P3S, charge -4, SMILES COC1=CC(/C=C/C(=O)SCCNC(=O)CCNC(=O)[C@H](O)C(C)(C)COP(=O)([O-])OP(=O)([O-])OC[C@H]2O[C@@H](N3C=NC4=C3N=CN=C4N)[C@H](O)[C@@H]2OP(=O)([O-])[O-])=CC=C1O
- tyramine (MNXM603; chebi:327995), C8H12NO, charge 1, SMILES [NH3+]CCC1=CC=C(O)C=C1
- H(+) (MNXM1; mnx:PROTON), H, charge 1, SMILES [H+]
- N-[(E)-feruloyl]tyramine (MNXM4729; chebi:17818), C18H19NO4, charge 0, SMILES COC1=CC(/C=C/C(=O)NCCC2=CC=C(O)C=C2)=CC=C1O
- CoA (MNXM727276; chebi:57287), C21H32N7O16P3S, charge -4, SMILES CC(C)(COP(=O)([O-])OP(=O)([O-])OC[C@H]1O[C@@H](N2C=NC3=C2N=CN=C3N)[C@H](O)[C@@H]1OP(=O)([O-])[O-])[C@@H](O)C(=O)NCCC(=O)NCCS
EC numbers: 2.3.1.110 (tyramine N-feruloyltransferase)

The same reaction in each source database:
- KEGG R02385 (feruloyl-CoA:tyramine N-(hydroxycinnamoyl)transferase): Feruloyl-CoA + Tyramine <=> CoA + N-Feruloyltyramine
- MetaCyc TYRAMINE-N-FERULOYLTRANSFERASE-RXN: feruloyl-CoA + tyramine <=> H+ + N-feruloyltyramine + coenzyme A
- Rhea 19685: (E)-feruloyl-CoA + tyramine = N-[(E)-feruloyl]tyramine + CoA + H(+)
- ModelSEED rxn01718 (Feruloyl-CoA:tyramine N-(hydroxycinnamoyl)transferase; R02385; feruloyl-CoA tyramine N-feruloyl-CoA transferase; feruloyl-CoA:tyramine N-(hydroxycinnamoyl)transferase; feruloyltyramine synthase; tyramine N-feruloyl-CoA transferase; tyramine N-feruloyltransferase; tyramine feruloyltransferase): Feruloyl-CoA + Tyramine = CoA + H+ + N-Feruloyltyramine
